Organism: Escherichia coli O127:H6 (strain E2348/69 / EPEC)

Member: 8-amino-7-oxononanoate synthase, gene bioF (E2348C_0728), UniProt B7ULX3, EC 2.3.1.47
  6-carboxyhexanoyl-[ACP] + L-alanine + H(+) = (8S)-8-amino-7-oxononanoate + holo-[ACP] + CO2 [RHEA:42288]
  Cofactors: pyridoxal 5'-phosphate
  Function: Catalyzes the decarboxylative condensation of pimeloyl-[acyl-carrier protein] and L-alanine to produce 8-amino-7-oxononanoate (AON), [acyl-carrier protein], and carbon dioxide.
  Evidence for the pathway: by sequence model
Member: Pimeloyl-[acyl-carrier protein] methyl ester esterase, gene bioH (E2348C_3657), UniProt B7UKB7, EC 3.1.1.85
  6-carboxyhexanoyl-[ACP] methyl ester + H2O = 6-carboxyhexanoyl-[ACP] + methanol + H(+) [RHEA:42700]
  Location: Cytoplasm
  Evidence for the pathway: by sequence model

Sub-pathway: biotin from 7,8-diaminononanoate
Step 2 of 2: Biotin synthase, gene bioB (E2348C_0727), UniProt B7ULX2, EC 2.8.1.6
  (4R,5S)-dethiobiotin + (sulfur carrier)-SH + 2 reduced [2Fe-2S]-[ferredoxin] + 2 S-adenosyl-L-methionine = (sulfur carrier)-H + biotin + 2 5'-deoxyadenosine + 2 L-methionine + 2 oxidized [2Fe-2S]-[ferredoxin] [RHEA:22060]
  Cofactors: [4Fe-4S] cluster, [2Fe-2S] cluster
  Evidence for the pathway: by sequence model

Pathway: biotin biosynthesis (cofactor biosynthesis) in Escherichia coli O127:H6 (strain E2348/69 / EPEC).
